MNXR204442: reaction in the MetaNetX namespace

Reaction: D-glucuronate (MNXM1105765) + clopidogrel carboxylic acid (MNXM1368400) = Clopidogrel Acyl-Beta-D-Glucuronide (MNXM1560577) + H2O (WATER)
Mass and charge balanced.
Compounds:
- D-glucuronate (MNXM1105765; chebi:58720), C6H9O7, charge -1, SMILES O=C([O-])[C@H]1OC(O)[C@H](O)[C@@H](O)[C@@H]1O
- clopidogrel carboxylic acid (MNXM1368400; chebi:83504), C15H14ClNO2S, charge 0, SMILES O=C(O)C(C1=CC=CC=C1Cl)N1CCC2=C(C=CS2)C1
- Clopidogrel Acyl-Beta-D-Glucuronide (MNXM1560577; vmhM:clobi_glc), C21H21ClNO8S, charge -1, SMILES O=C([O-])C1O[C@H](OC(=O)C(C2=CC=CC=C2Cl)N2CCC3=C(C=CS3)C2)[C@H](O)[C@H](O)[C@H]1O
- H2O (WATER; mnx:WATER), H2O, charge 0, SMILES [H]O[H]

The same reaction in each source database:
- VMH CLOBI_GLC_GLCAASE: Water + Clopidogrel Acyl-Beta-D-Glucuronide => D-glucuronate + Clopidogrel Carboxylic Acid
- VMH CLOBI_GLC_GLCAASEe: Water + Clopidogrel Acyl-Beta-D-Glucuronide => D-glucuronate + Clopidogrel Carboxylic Acid
- VMH CLOBI_GLC_GLCAASEepp: Water + Clopidogrel Acyl-Beta-D-Glucuronide => D-glucuronate + Clopidogrel Carboxylic Acid
